Organism: Homo sapiens
Source: PhosphoSitePlus regulatory sites

Modified sites with a known effect (1):
- T214 phosphorylation: LVLRRRQtYLCYEVE | domain NAD2 | function: enzymatic activity, inhibited | process: carcinogenesis, altered | other binding: DNA (disrupted) | note: regulates anti-retroviral and anti-retrotransposition activity | PMID 31165764

Protein: APOBEC3B (apolipoprotein B mRNA editing enzyme catalytic subunit 3B)
Protein type: EC 3.5.4.-; Hydrolase; RNA-binding
UniProt: Q9UH17
